pimavanserin
organism not stated, Comparative Toxicogenomics Database, MeSH C510793

Interactions in context:
- pimavanserin binds to and results in decreased activity of HTR2A protein (PMID 17519387, 18534670, 19040345)
